Type: synthetic organic

Targets:
1. AT2 receptor [AGTR2] (agonist; pKi 9.4; human; PMID 15537354)
2. AT2 receptor [Agtr2] (agonist, full agonist; pEC50 5.6-5.8; rat; PMID 22802221)
3. AT2 receptor [AGTR2] (agonist, full agonist, selective; pEC50 4.8; human; PMID 22802221)

Ligand: compound 21 [PMID: 22802221]